FOSL2: pathway-derived functional interactions
Reactome functional interaction network. Organism: Homo sapiens.

FOSL2 acts on [expression control] AFAP1L2, AHSG, AJUBA, ASPSCR1, BCAR1, BRCA1, C1R, CCL20, CD4, CIAO1, CLU, DEAF1, ECD, EZH2, FZD2, GAPDH, GATA1, H1-3, H3C1, HCFC1, HDAC1, HOXB9, HOXC10, HOXC6, ID1, ITGB1BP1, KCNH2, KDM5B, KLF1, MAFK, MAP2K3, MYB, NFE2, NOTUM, NR0B2, NR1D1, PCK1, PIK3CG, PMF1, PRKCB, PRMT1, PRMT5, RPL13A, SAP25, SFRP1, SIVA1, SLC40A1, SPHK1, SREBF2, SUPT4H1, TGFBR2, TRIB1, ZNF131, ZNF175, ZNF460, ZNF587, ZNF805.
FOSL2 is acted on by [activation, expression control] FOS.
FOSL2 is acted on by [expression control, same complex, shared input] JUND.
FOSL2 is acted on by [expression control] E2F1, NR3C1, SRF, ZNF263.
FOSL2 is functionally linked, without direction, to [same complex, shared input] ATF4, JUN, JUNB.